epoxysqualene biosynthesis (MetaCyc pathway; reactions matched in BKMS-react)

- presqualene diphosphate synthase (EC 2.5.1.103); squalene synthase (EC 2.5.1.21) [Homo sapiens FDFT1; Mus musculus Fdft1; Saccharomyces cerevisiae S288C ERG9; Arabidopsis thaliana SQS1]; 4,4'-diapophytoene synthase (EC 2.5.1.96): 2 (2E,6E)-farnesyl diphosphate = diphosphate + presqualene diphosphate
   note: first step of two-step reaction (R06223, R00702+R02872)   first step of two-step reaction (R07652, R00702+R09793); This reaction is catalyzed by the presqualene diphosphate synthase (SSL-1) enzyme of the green alga |FRAME: TAX-869301|. However, it is also a partial reaction catalyzed by two different enzymes - |FRAME:RXN-13162 "EC 2.5.1.21, squalene synthase"| and |FRAME: RXN-12321 "EC 2.5.1.96, 4,4'-diapophytoene synthase"|. The product, |FRAME: CPD-465|, is only fromed by the presqualene diphosphate synthase of |FRAME: TAX-38881|. In the other two cases, it is never released from the enzyme and is directly converted to the final product, squalene and 4,4'-diapophytoene, respectively.; natural substrates
   ids: KEGG R00702; MetaCyc RXN-12263; SABIO-RK 1080; BRENDA BR49808
- squalene monooxygenase (EC 1.14.14.17) [Homo sapiens SQLE; Mus musculus Sqle; Saccharomyces cerevisiae S288C ERG1; Arabidopsis thaliana SQE5, SQE6, SQE4, SQE1, SQE2, SQE3]: squalene + dioxygen + reduced [NADPH-hemoprotein reductase] = (3S)-2,3-epoxy-2,3-dihydrosqualene + H2O + oxidized [NADPH-hemoprotein reductase]
   note: natural substrates, generic, protein
   ids: MetaCyc SQUALENE-MONOOXYGENASE-RXN
- no enzyme assigned; presqualene diphosphate synthase (EC 2.5.1.103); squalene synthase (EC 2.5.1.21) [Homo sapiens FDFT1; Mus musculus Fdft1; Saccharomyces cerevisiae S288C ERG9; Arabidopsis thaliana SQS1]; Botryococcus squalene synthase (EC 1.3.1.96); botryococcene synthase (EC 1.3.1.97): presqualene diphosphate + NADPH + H+ = squalene + diphosphate + NADP+
   note: second step of two-step reaction (R06223, R00702+R02872)   following after R00702; This reaction is part of the overall reaction (see |FRAME:RXN-13162| catalyzed by squalene synthase which occurs in two steps:  1) |FRAME:RXN-12263|  2) presqualene diphosphate + NADPH = squalene + diphosphate + NADP (this reaction); natural substrates
   ids: KEGG R02872; MetaCyc RXN-13724,RXN66-281; BRENDA BR48481
- no enzyme assigned; squalene synthase (EC 2.5.1.21) [Homo sapiens FDFT1; Mus musculus Fdft1; Saccharomyces cerevisiae S288C ERG9; Arabidopsis thaliana SQS1]: presqualene diphosphate + NADH + H+ = squalene + diphosphate + NAD+
   note: This reaction is part of the overall reaction (see |FRAME:RXN-13162| catalyzed by squalene synthase which occurs in two steps:  1) |FRAME:RXN-12263|  2) presqualene diphosphate + NADPH = squalene + diphosphate + NADP (this reaction); natural substrates
   ids: MetaCyc RXN66-281_WOP; BRENDA BR48481_WOP
Gene names in square brackets are Swiss-Prot proteins with that EC number.